MNXR201039: reaction in the MetaNetX namespace

Reaction: reduced [NADPH--hemoprotein reductase] + a 14alpha-hydroxymethyl steroid + O2 = oxidized [NADPH--hemoprotein reductase] + a 14alpha-formyl steroid + 2 H2O
Not balanced or not checked.
Compounds:
- reduced [NADPH--hemoprotein reductase] (MNXM1090405; rheaG:11964)
- a 14alpha-hydroxymethyl steroid (MNXM1133722; chebi:176901), C20H33O*, charge 0, SMILES [*]C1CC[C@@]2(CO)C3CCC4CCCCC4(C)C3CCC12C
- O2 (MNXM735438; chebi:15379), O2, charge 0, SMILES O=O
- oxidized [NADPH--hemoprotein reductase] (MNXM1090406; rheaG:11965)
- a 14alpha-formyl steroid (MNXM1133723; chebi:176902), C20H31O*, charge 0, SMILES [*]C1CC[C@@]2(C=O)C3CCC4CCCCC4(C)C3CCC12C
- H2O (WATER; mnx:WATER), H2O, charge 0, SMILES [H]O[H]

The same reaction in each source database:
- Rhea 68064: a 14alpha-hydroxymethyl steroid + reduced [NADPH--hemoprotein reductase] + O2 = a 14alpha-formyl steroid + oxidized [NADPH--hemoprotein reductase] + 2 H2O + H(+)
